SynGO synapse annotation of AP2M1
GO-CAM causal activity model. Organism: Homo sapiens.
Rationale: rule: NAS_CPLX_2 rationale: The AP2 clathrin adapter is generally accepted to be a heterotetramer with subunit composition (AP2A1 OR AP2A2), AP2M1, AP2B1, AP2S1. Note that two gene paralogs are known for the alpha subunit (AP2A). Using an dominant negative peptide of the AP2B1 subunit the AP2 complex is shown to be involved in 'synaptic vesicle endocytosis (GO:0048488)'. Transfer of this annotation to the obligatory AP2M1 and AP2S1 subunits is trivial based on the established protein composition of the AP2 complex. P_ref BP: [human AP2B1] SynGO ID 2739 (PMID:11102472, EM) P_inf CC: [AP2M1_MOUSE] SynGO ID 3935(PMID:25211037, proteomics) Complex membership: AP2M1 protein is a fixed member of the AP2 clathrin adapter: - Shown in crystal structure (PMID:26960121, see Fig.1+2). Literal excerpt: "AP2 is a large (300kDa) heterotetrameric complex comprising large α and β2 subunits, a medium μ2 subunit and a small σ2 subunit.". Experimental description: 04/10/2018 Pim Species is Aplysia, but the human species assignment is transferred via the NAS mechanism.

Annotated activities:
1. activity of AP2M1 [PMID 11102472]
   part of: synaptic vesicle endocytosis [PMID 11102472]

Gene products: AP2M1